Caption: Synthesis pathway of the estrogen receptors antagonist (23) with corresponding starting materials (21).
Paper: Recent Advances in the Use of the Dimerization Strategy as a Means to Increase the Biological Potential of Natural or Synthetic Molecules. Alexis Paquin, et al. Molecules. 2021 Apr;26(8):2340. PMC8073093, F6
Pathway figure: Recent Advances in the Use of the Dimerization Strategy as a Means to Increase the Biological Potential of Natural or Synthetic Molecules
